A KEGG ortholog group

[Pathways]
- Nonribosomal peptide structures (map01054)

[Functional classification]
- KEGG Orthology (KO) > Brite Hierarchies > Protein families: metabolism > Polyketide biosynthesis proteins
- Polyketide biosynthesis proteins > Polyketide synthase (PKS) > PKS-NRPS hybrid > Bacterial type (modular) > Microcystin synthetase

Name of this ortholog: microcystin synthetase protein McyD
KEGG ortholog K16128
Symbol: mcyD

[References]
- Tillett D et al. Structural organization of microcystin biosynthesis in Microcystis aeruginosa PCC7806: an integrated peptide-polyketide synthetase system. Chem Biol 7:753-64 (2000) doi:10.1016/S1074-5521(00)00021-1
